Organism: Shewanella sediminis (strain HAW-EB3)

Sub-pathway: L-isoleucine from 2-oxobutanoate
Step 3 of 4: Dihydroxy-acid dehydratase, gene ilvD (Ssed_4162), UniProt A8G0Z3, EC 4.2.1.9
  (2R)-2,3-dihydroxy-3-methylbutanoate => 3-methyl-2-oxobutanoate + H2O [RHEA:24809]
  (2R,3R)-2,3-dihydroxy-3-methylpentanoate => (S)-3-methyl-2-oxopentanoate + H2O [RHEA:27694]
  Cofactors: [2Fe-2S] cluster, Mg(2+)
  Function: Functions in the biosynthesis of branched-chain amino acids. Catalyzes the dehydration of (2R,3R)-2,3-dihydroxy-3-methylpentanoate (2,3-dihydroxy-3-methylvalerate) into 2-oxo-3-methylpentanoate (2-oxo-3-methylvalerate) and of (2R)-2,3-dihydroxy-3-methylbutanoate (2,3-dihydroxyisovalerate) into 2-oxo-3-methylbutanoate (2-oxoisovalerate), the penultimate precursor to L-isoleucine and L-valine, respectively.
  Evidence for the pathway: by sequence model

Pathway: L-isoleucine biosynthesis (amino-acid biosynthesis) in Shewanella sediminis (strain HAW-EB3).
